TRNA-queuosine biosynthesis in Trichlorobacter lovleyi (strain ATCC BAA-1151 / DSM 17278 / SZ) (Geobacter lovleyi)

Class: tRNA modification

Member: S-adenosylmethionine:tRNA ribosyltransferase-isomerase, gene queA (Glov_2012), UniProt B3E2S1, EC 2.4.99.17
  7-aminomethyl-7-carbaguanosine(34) in tRNA + S-adenosyl-L-methionine = epoxyqueuosine(34) in tRNA + adenine + L-methionine + 2 H(+) [RHEA:32155]
  Location: Cytoplasm
  Evidence for the pathway: by sequence model
